RHEA:66968: GDP-Man:alpha-D-Man-(1->3)-alpha-D-Gal diphosphoundecaprenol alpha-1,2-mannosyltransferase

Enzyme classification: EC 2.4.1.380, GDP-Man:alpha-D-Man-(1->3)-alpha-D-Gal diphosphoundecaprenol alpha-1,2-mannosyltransferase
Equation: alpha-D-mannosyl-(1->3)-alpha-D-galactosyl-diphospho-di-trans,octa-cis-undecaprenol + GDP-alpha-D-mannose = alpha-D-Man-(1->2)-alpha-D-Man-(1->3)-alpha-D-Gal-di-trans,octa-cis-undecaprenyl diphosphate + GDP + H(+)
Left side:
- alpha-D-mannosyl-(1->3)-alpha-D-galactosyl-diphospho-di-trans,octa-cis-undecaprenol [α-D-mannopyranosyl-(1→3)-α-D-galactopyranosyl-diphospho-ditrans,octacis-undecaprenol(2−)]: CHEBI:167468; formula C67H110O17P2, charge -2; SMILES CC(C)=CCC/C(C)=C/CC/C(C)=C/CC/C(C)=C\CC/C(C)=C\CC/C(C)=C\CC/C(C)=C\CC/C(C)=C\CC/C(C)=C\CC/C(C)=C\CC/C(C)=C\COP(=O)([O-])OP(=O)([O-])O[C@H]1O[C@H](CO)[C@H](O)[C@H](O[C@H]2O[C@H](CO)[C@@H](O)[C@H](O)[C@@H]2O)[C@H]1O
- GDP-alpha-D-mannose [GDP-α-D-mannose(2−)]: CHEBI:57527; formula C16H23N5O16P2, charge -2; SMILES Nc1nc2c(ncn2[C@@H]2O[C@H](COP(=O)([O-])OP(=O)([O-])O[C@H]3O[C@H](CO)[C@@H](O)[C@H](O)[C@@H]3O)[C@@H](O)[C@H]2O)c(=O)[nH]1
Right side:
- alpha-D-Man-(1->2)-alpha-D-Man-(1->3)-alpha-D-Gal-di-trans,octa-cis-undecaprenyl diphosphate [α-D-mannopyranosyl-(1→2)-α-D-mannopyranosyl-(1→3)-α-D-galactopyranosyl-diphospho-ditrans,octacis-undecaprenol(2−)]: CHEBI:167471; formula C73H120O22P2, charge -2; SMILES CC(C)=CCC/C(C)=C/CC/C(C)=C/CC/C(C)=C\CC/C(C)=C\CC/C(C)=C\CC/C(C)=C\CC/C(C)=C\CC/C(C)=C\CC/C(C)=C\CC/C(C)=C\COP(=O)([O-])OP(=O)([O-])O[C@H]1O[C@H](CO)[C@H](O)[C@H](O[C@H]2O[C@H](CO)[C@@H](O)[C@H](O)[C@@H]2O[C@H]2O[C@H](CO)[C@@H](O)[C@H](O)[C@@H]2O)[C@H]1O
- GDP [GDP(3−)]: CHEBI:58189; formula C10H12N5O11P2, charge -3; SMILES Nc1nc2c(ncn2[C@@H]2O[C@H](COP(=O)([O-])OP(=O)([O-])[O-])[C@@H](O)[C@H]2O)c(=O)[nH]1
- H(+) [hydron]: CHEBI:15378; formula H, charge 1; SMILES [H+]
Reaction SMILES (left to right): CC(C)=CCC/C(C)=C/CC/C(C)=C/CC/C(C)=C\CC/C(C)=C\CC/C(C)=C\CC/C(C)=C\CC/C(C)=C\CC/C(C)=C\CC/C(C)=C\CC/C(C)=C\COP(=O)([O-])OP(=O)([O-])O[C@H]1O[C@H](CO)[C@H](O)[C@H](O[C@H]2O[C@H](CO)[C@@H](O)[C@H](O)[C@@H]2O)[C@H]1O.NC1=NC2=C(N=CN2[C@@H]2O[C@H](COP(=O)([O-])OP(=O)([O-])O[C@H]3O[C@H](CO)[C@@H](O)[C@H](O)[C@@H]3O)[C@@H](O)[C@H]2O)C(=O)N1>>CC(C)=CCC/C(C)=C/CC/C(C)=C/CC/C(C)=C\CC/C(C)=C\CC/C(C)=C\CC/C(C)=C\CC/C(C)=C\CC/C(C)=C\CC/C(C)=C\CC/C(C)=C\COP(=O)([O-])OP(=O)([O-])O[C@H]1O[C@H](CO)[C@H](O)[C@H](O[C@H]2O[C@H](CO)[C@@H](O)[C@H](O)[C@@H]2O[C@H]2O[C@H](CO)[C@@H](O)[C@H](O)[C@@H]2O)[C@H]1O.NC1=NC2=C(N=CN2[C@@H]2O[C@H](COP(=O)([O-])OP(=O)([O-])[O-])[C@@H](O)[C@H]2O)C(=O)N1.[H+]
Status: approved, chemically balanced.
Cross-references: MetaCyc RXN-21847; KEGG R12742

Literature: PMID:7684736
